4-amino-5-fluoro-3-(5-(4-methylpiperazin-1-yl)-1H-benzimidazol-2-yl)quinolin-2(1H)-one
Homo sapiens, Comparative Toxicogenomics Database, MeSH C500007

4-amino-5-fluoro-3-(5-(4-methylpiperazin-1-yl)-1H-benzimidazol-2-yl)quinolin-2(1H)-one results in increased activity of protein:
- NR1I2 (PMID 35678845)

Effects on cell and tissue processes:
- 4-amino-5-fluoro-3-(5-(4-methylpiperazin-1-yl)-1H-benzimidazol-2-yl)quinolin-2(1H)-one results in increased negative regulation of cell population proliferation, in Colon, Cell Line, Tumor (PMID 35678845)
